Map: Transcription (cancer)
KEGG network variation map nt06240, Homo sapiens
Category: Disease view; Cancer signaling

Members
  Mutation-inactivated TP53 to transcription (N00115): TP53* // (CDKN1A,GADD45,BAX,BAK1,DDB2,POLK)
  Mutation-inactivated RUNX1 to transcription (N00116): RUNX1* // (CSF1R,MPO,CSF2,IL3)
  AML1-ETO fusion to CEBPA-mediated transcription (N00111): AML1-ETO -| CEBPA => PER2
  AML1-ETO fusion to PU.1-mediated transcription (N00112): AML1-ETO -| SPI1 => (CD14,ITGAM,FCGR1A)
  AML1-ETO fusion to transcriptional activtion (N00108): AML1-ETO => JUP
  PML-RARA fusion to transcriptional activtion (N00109): PML-RARA => (JUP,CCNA1)
  PML-RARA fusion to transcriptional repression (N00113): PML-RARA =| (CEBPE,BCL2A1)
  PLZF-RARA fusion to transcriptional activtion (N00110): PLZF-RARA => (JUP,CCNA1,MYC)
  PLZF-RARA fusion to transcriptional repression (N00114): PLZF-RARA =| DUSP6
  E2A-PBX1 fusion to transcriptional activation (N00117): E2A-PBX1 => WNT16
  TEL-AML1 fusion to transcriptional repression (N00118): TEL-AML1 == (HDAC+SIN3A+NCOR1) =| (IL3,CSF2,MPO,DEFA3,ELANE,GZMB)
  MLL-AF4 fusion to transcriptional activation (N00119): MLL-AF4 == ((CDK9,CCNT)+(MLLT1,MLLT3)+DOT1L) => (LMO2,PBX3,RUNX2,SMAD1,KLF3,MEF2C,HOXA9,HOXA10,JMJD1C,HMGA2,KDM6A,SUPT3H,PROM1,FLT3,BMP2K,IGF1R,CDKN1B,CDK14)
  MLL-ENL fusion to transcriptional activation (N00120): MLL-ENL => (MEIS1,HOXA9,HOXA10,HOXA11,SIX1,SIX4,EYA1,CDKN2C,HPGD,GRIA3,FUT8)
  TLX1 rearrangement to transcriptional repression (N00144): TLX1* =| BCL11B
  LMO2-rearrangement to transcriptional activation (N00121): (LMO2*+LDB1) == (LYL1+TCF3) => HHEX
  LMO2-rearrangement to transcriptional repression (N00122): (LMO2*+LDB1) == (LYL1+TCF3) =| PTCRA
  Amplified REL to transcription (N00123): REL* => (CCND2,BCL2A1,BIRC3,TRAF1,BCL2L1,CD86,CD40)
  IGH-MAF fusion to transcriptional activation (N00124): IGH-MAF => (CCND2,ITGB7)
  IGH-MMSET fusion to transcriptional activation (N00125): IGH-MMSET -> H3 => CCND2
  CDX2-overexpression to transcriptional activation (N00250): CDX2* => (MUC2,CDH17,REG4,ABCB1)
  CDX2-overexpression to transcriptional repression (N00251): CDX2* =| SHH
  PAX8-PPARG fusion to PPARG-mediated transcription (N00126): PAX8-PPARG -| (RXR+PPARG)
  PRCC-TFE3 fusion to transcriptional activation (N00127): PRCC-TFE3 => CDKN1A
  TMPRSS2-ERG fusion to transcriptional activation (N00128): TMPRSS2-ERG => (PLAU,PLAT,MMP3,MMP9,ZEB1,IL1R2)
  TMPRSS2-ERG fusion to transcriptional repression (N00129): TMPRSS2-ERG =| SPINT1
  TMPRSS2-ETV5 fusion to transcriptional activation (N00130): TMPRSS2-ETV5 => (PLAU,MMP9)
  EWSR1-FLI1 fusion to transcriptional activation (N00133): EWSR1-FLI1 => (IGF1,MYC,ID2)
  EWSR1-FLI1 fusion to transcriptional repression (N00134): EWSR1-FLI1 =| (CDKN1A,TGFBR2,IGFBP3)
  EWSR1-ERG fusion to transcriptional activation (N00135): EWSR1-ERG => IGF1
  EWSR1-ATF1 fusion to transcriptional activation (N00136): EWSR1-ATF1 => (ARNT2,ATM,MITF)
  EWSR1-WT1 fusion to transcriptional activation (N00137): EWSR1-WT1 => (PDGFA,IL2RB,BAIAP3,TSPAN7,MLF1)
  EWSR1-NR4A3 (N00138): EWSR-NR4A3 => PPARG
  FUS-DDIT3 fusion to CEBPB-mediated transcription (N00139): FUS-DDIT3 == CEBPB => IL6
  FUS-DDIT3 fusion to NFKB-mediated transcription (N00140): FUS-DDIT3 == (NFKBIZ+NFKB) => CXCL8
  PAX3-FOXO1 fusion to transcriptional activation (N00141): PAX3-FOXO1 => FLT1
  SYT-SSX fusion to transcriptional repression (N00142): SYT-SSX =| NUPR1
  ASPL-TFE3 fusion to transcriptional activation (N00143): ASPL-TFE3 => MET
  Amplified MYCN to transcriptional activation (N00131): MYCN* == MAX => (MDM2,PTK2,TP53,BMI1)
  Amplified MYCN to transcriptional repression (N00132): MYCN* == MAX == (SP1+ZBTB17) => (NTRK1,NGFR)
